ethene biosynthesis II (microbes) (MetaCyc pathway; reactions matched in BKMS-react)

- succinate-semialdehyde dehydrogenase (NAD+) (EC 1.2.1.24) [Homo sapiens ALDH2, ALDH5A1; Mus musculus Aldh2, Aldh5a1; Escherichia coli K-12 puuC; Arabidopsis thaliana ALDH5F1]; glutamate-5-semialdehyde dehydrogenase (EC 1.2.1.41) [Homo sapiens ALDH18A1; Mus musculus Aldh18a1; Saccharomyces cerevisiae S288C PRO2; Escherichia coli K-12 proA; Arabidopsis thaliana P5CSA, P5CSB; Bacillus subtilis subsp. subtilis str. 168 proA]; aldehyde dehydrogenase [NAD(P)+] (EC 1.2.1.5) [Homo sapiens ALDH3A1, ALDH3B1; Mus musculus Aldh3a1, Aldh3b1; Saccharomyces cerevisiae S288C ALD4]; L-glutamate gamma-semialdehyde dehydrogenase (EC 1.2.1.88) [Homo sapiens ALDH4A1; Mus musculus Aldh4a1; Saccharomyces cerevisiae S288C PUT2; Escherichia coli K-12 putA; Arabidopsis thaliana ALDH12A1; Bacillus subtilis subsp. subtilis str. 168 putC, rocA]: L-glutamate 5-semialdehyde + NAD+ + H2O = L-glutamate + NADH + H+
   note: the second step of two-step reaction (see R00707, R03314+R00245)   following after R03314; natural substrates
   ids: KEGG R00245; MetaCyc RXN-14116; SABIO-RK 11705,756; BRENDA BR36889
- no enzyme assigned; spontaneous reaction (EC 0.0.0.0): L-glutamate 5-semialdehyde = (S)-1-pyrroline-5-carboxylate + H+ + H2O
   note: non enzymatic; natural substrates
   ids: KEGG R03314; MetaCyc SPONTPRO-RXN; BRENDA BR52883
- no enzyme assigned; 2-oxoglutarate dioxygenase (ethene-forming) (EC 1.13.12.19); 2-oxoglutarate/L-arginine monooxygenase/decarboxylase (succinate-forming) (EC 1.14.20.7): 2-oxoglutarate + O2 = ethene + 3 CO2 + H2O
   note: natural substrates
   ids: MetaCyc RXN-12538; SABIO-RK 11885; BRENDA BR49799
- L-arginine hydroxylase (EC 1.14.11.41): L-arginine + 2-oxoglutarate + O2 = (3S)-3-hydroxy-L-arginine + succinate + CO2
   note: L-arginine beta-hydroxylase, vioC; natural substrates
   ids: KEGG R09363; MetaCyc RXN-14542; BRENDA BR50571
- no enzyme assigned: (3S)-3-hydroxy-L-arginine = H+ + guanidinium + (S)-1-pyrroline-5-carboxylate + H2O
   note: natural substrates
   ids: MetaCyc RXN-12536
Gene names in square brackets are Swiss-Prot proteins with that EC number.